A compound

## Properties
  Formula: C34H50N6O11
  Exact mass: 718.3538
  Mol weight: 718.79

## Reactions
  N1-(3,4-Dihydroxybenzoyl)-N8,N'8-citryl-bis(spermidine) + 3,4-Dihydroxybenzoyl-[aryl-carrier protein] <=> this compound + Aryl-carrier protein (R12601)

## Pathways
  Biosynthesis of various siderophores (map00975)
  Metabolic pathways (map01100)
  Biosynthesis of secondary metabolites (map01110)

## Modules
  Petrobactin biosynthesis, spermidine => this compound (M01060)

## Classification
  Secondary metabolites in pathway maps [br08011.html] > Biosynthetic pathways and modules of secondary metabolites

This compound is Petrobactin.
KEGG compound C22273

## Cross-references
  PubChem: 405226446
  ChEBI: 142778
  PDB-CCD: F8W[PDBj]
